fucoidan
Strongylocentrotus purpuratus, Comparative Toxicogenomics Database, MeSH C007789

Fucoidan binds to protein:
- BND (PMID 3233203)
